# Sfrp1
Organism: Mus musculus
Protein name: Secreted frizzled-related protein 1

Ligands in cell-cell communication lists:
Wnt1 (Proto-oncogene Wnt-1): listed by NicheNet v1, Yuzwa 2016; predicted
Wnt2 (Protein Wnt-2): listed by NicheNet v1, Yuzwa 2016; predicted
Wnt3 (Proto-oncogene Wnt-3): listed by NicheNet v1; predicted
Wnt3a (Protein Wnt-3a): listed by NicheNet v1; predicted
Wnt4 (Protein Wnt-4): listed by NicheNet v1; predicted
Wnt5a (Protein Wnt-5a): listed by NicheNet v1; predicted
Wnt8a (Protein Wnt-8a): listed by NicheNet v1; predicted
Wnt8b (Protein Wnt-8b): listed by NicheNet v1; predicted